Reaction: Anthracene + Oxygen + 2 H+ + 2 e- <=> Anthracene-9,10-dihydrodiol
KEGG reaction R07687

## Equation
Anthracene + Oxygen + 2 H+ + 2 e- <=> Anthracene-9,10-dihydrodiol

## Compounds
* Oxygen (C00007, O2)
* H+ (C00080, H)
* e- (C05359)
* Anthracene (C14315, C14H10)
* Anthracene-9,10-dihydrodiol (C16205, C14H12O2)

## Substrate-product pairs
* Anthracene / Anthracene-9,10-dihydrodiol (RC02068)

## Pathways
* Polycyclic aromatic hydrocarbon degradation (map00624)
* Microbial metabolism in diverse environments (map01120)

## Enzymes
* (EC 1.14.-.-)

## Comment
* anthracene 9,10-dioxygenase
